Choline dehydrogenase (betA, PA5372); also called CDH, CHD

Organism: Pseudomonas aeruginosa PAO1
Location: Cell membrane; Peripheral membrane protein
General function: Involved in choline dehydrogenase activity
Specific function: Can catalyze the oxidation of choline to betaine aldehyde and betaine aldehyde to glycine betaine at the same rate

Reactions:
Choline + Acceptor <=> Betaine aldehyde + Reduced acceptor
Choline + an oxidized electron acceptor => Betaine aldehyde + a reduced electron acceptor
Choline + acceptor => Betaine aldehyde + reduced acceptor

Metabolites:
Betaine aldehyde; Choline; Hydrogen ion; NAD; NADH

Gene Ontology:
Function: adenyl nucleotide binding; binding; catalytic activity; choline dehydrogenase activity; FAD or FADH2 binding; nucleoside binding; oxidoreductase activity; oxidoreductase activity, acting on CH-OH group of donors; purine nucleoside binding
Process: alcohol metabolic process; choline metabolic process; ethanolamine and derivative metabolic process; glycine betaine biosynthetic process from choline; metabolic process; oxidation reduction; small molecule metabolic process